Pathway figure: Alveolar macrophages and airway hyperresponsiveness associated with respiratory syncytial virus infection
Paper: Alveolar macrophages and airway hyperresponsiveness associated with respiratory syncytial virus infection. Yuxin Wang, et al. Front Immunol. 2022;13:1012048. PMC9630648, F4

Caption: Three signaling pathways for AM polarization activated by RSV infection, cytokines represented by IFN and GM-CSF, intercellular communication using the Notch-Jagged pathway as an example, and the direct activation signal by RSV. RSV, respiratory syncytial virus; NK, natural killer cells; IFN, interferon; GM-CSF, granulocyte–macrophage colony-stimulating factor; AMs, alveolar macrophages; ECs, epithelial cells; M, macrophage; infMo, inflammatory monocytes; MIF, macrophage migration inhibitory factor; TNF-α, tumor necrosis factor-α.
